Indapamide
organism not stated, Comparative Toxicogenomics Database, MeSH D007190

Effects on cell and tissue processes:
- Indapamide results in increased positive regulation of urine volume, in Urinary Tract (PMID 2184650)
- Indapamide results in increased positive regulation of urine volume, in Heart (PMID 6352188)
- Indapamide results in decreased regulation of blood pressure, in Cardiovascular System (PMID 1706990, 2184650, 6352188)
- Indapamide results in increased regulation of heart rate, in Heart (PMID 6352188)
- Indapamide results in increased vasodilation, in Blood Vessels (PMID 2184650)
